MNXR187854: monoglucosyldiacylglycerol synthase

Reaction: UDP + H(+) + Glcbeta1->3acyl2Gro = DIACYLGLYCEROL + UDP-alpha-D-glucose
Mass and charge balanced.
Compounds:
- UDP (MNXM1102128; chebi:58223), C9H11N2O12P2, charge -3, SMILES O=C1C=CN([C@@H]2O[C@H](COP(=O)([O-])OP(=O)([O-])[O-])[C@@H](O)[C@H]2O)C(=O)N1
- H(+) (MNXM1; mnx:PROTON), H, charge 1, SMILES [H+]
- Glcbeta1->3acyl2Gro (MNXM726131; seedM:cpd12452), C11H16O10*2, charge 0, SMILES [*]C(=O)OC[C@H](CO[C@@H]1O[C@H](CO)[C@@H](O)[C@H](O)[C@H]1O)OC([*])=O
- DIACYLGLYCEROL (MNXM1108365; seedM:cpd26855), C5H6O5*2, charge 0, SMILES [*]C(=O)OCC(CO)OC([*])=O
- UDP-alpha-D-glucose (MNXM1364019; chebi:58885), C15H22N2O17P2, charge -2, SMILES O=C1C=CN([C@@H]2O[C@H](COP(=O)([O-])OP(=O)([O-])O[C@H]3O[C@H](CO)[C@@H](O)[C@H](O)[C@H]3O)[C@@H](O)[C@H]2O)C(=O)N1
EC numbers: 2.4.1.336 (monoglucosyldiacylglycerol synthase)

The same reaction in each source database:
- ModelSEED rxn48195: UDP-glucose + DIACYLGLYCEROL = UDP + Glcbeta1->3acyl2Gro
